ITGB7
Organism: Homo sapiens
Identifier: P26010
Protein name: Integrin beta-7

Regulation collected from pathway and interaction resources:
1. MADCAM1 (Mucosal addressin cell adhesion molecule 1) activates ITGB7 [CellTalkDB, Fantom5, HPMR, HPRD, Ramilowski2015, STRING, Wang, connectomeDB2020, iTALK; PMID 8600538, 12100519, 15958805, 7687523, 9233649, 923]
2. CDH1 (Cadherin-1) activates ITGB7 [CellTalkDB, Fantom5, HPMR, HPRD, Ramilowski2015, Reactome, Wang, connectomeDB2020, iTALK; PMID 7969453, 10837471, 108]
3. DOK1 (Docking protein 1) inhibits ITGB7 [ELM, HINT, HPRD, InnateDB, SIGNOR; PMID 12606711, 19843520, 19118207]
4. PTK2 (Focal adhesion kinase 1) activates ITGB7 [Adhesome, PhosphoSite, iPTMnet; PMID 10592173, 16874740]
5. TLN1 (Talin-1) activates ITGB7 [Adhesome, HPRD, SIGNOR, Wang; PMID 12606711, 19118207]
6. ADAM2 (Disintegrin and metalloproteinase domain-containing protein 2) acts on ITGB7 [CellTalkDB, Cellinker, Fantom5, Ramilowski2015, connectomeDB2020, iTALK, talklr; PMID 21060781]
7. ADAM7 (Disintegrin and metalloproteinase domain-containing protein 7) acts on ITGB7 [connectomeDB2020; PMID 15504110]
8. CSK (Tyrosine-protein kinase CSK) activates ITGB7 [Adhesome; PMID 10592173]
9. FN1 (Fibronectin) activates ITGB7 [CellTalkDB, EMBRACE, Fantom5, HPRD, Ramilowski2015, STRING, Wang, connectomeDB2020, iTALK; PMID 1372909]
10. ITGB1BP1 (Integrin beta-1-binding protein 1) inhibits ITGB7 [SIGNOR; PMID 19118207]
11. PRKCA (Protein kinase C alpha type) activates ITGB7 [Adhesome, Wang; PMID 10592173]
12. PRKCB (Protein kinase C beta type) acts on ITGB7 [HPRD, PhosphoPoint, PhosphoSite, SIGNOR, Wang, iPTMnet, phosphoELM; PMID 12682249]
13. PRKCD (Protein kinase C delta type) activates ITGB7 [HPRD, PhosphoPoint, PhosphoSite, SIGNOR, Wang, iPTMnet, phosphoELM; PMID 12682249]
14. SRC (Proto-oncogene tyrosine-protein kinase Src) activates ITGB7 [Adhesome, PhosphoSite, Wang, iPTMnet; PMID 10592173]
15. VCAM1 (Vascular cell adhesion protein 1) acts on ITGB7 [CellTalkDB, Cellinker, Fantom5, HPRD, Ramilowski2015, STRING, Wang, connectomeDB2020, iTALK; PMID 12682249]
16. Signalling regulators without a cited paper, each activates ITGB7: AKT1, CHAD, COL11A1, COL11A2, COL1A1, COL1A2, COL2A1, COL3A1, COL4A1, COL4A2, COL4A4, COL4A6, COL5A1, COL5A2, COL5A3, COL6A1, COL6A2, COL6A3, COL6A6, COMP, FYN, IBSP, LAMA1, LAMA2, LAMA3, LAMA4, LAMA5, LAMB1, LAMB2, LAMB3, LAMB4, LAMC1, LAMC2, LAMC3, PDPK1, PRKACA, PRKCE, PRKCQ, PRKD1, RELN, RHOA, SPP1, THBS1, THBS2, THBS3, THBS4, TNC, TNN, TNR, TNXB, VTN, VWF [Wang]
17. Signalling regulators without a cited paper, each inhibits ITGB7: CAPN1, CAPN2 [Wang]
18. MAF (Transcription factor Maf) induces transcription of ITGB7 [DoRothEA-A, HTRI, HTRIdb, Pavlidis2021, ReMap, TRRUST, DoRothEA confidence A; PMID 14998494, 17490615]
19. ESR1 (Estrogen receptor) induces transcription of ITGB7 [HTRI, HTRIdb, DoRothEA confidence D; PMID 20034404]
20. FOXP3 (Forkhead box protein P3) regulates transcription of ITGB7 [HTRIdb; PMID 20554955]
21. Phosphorylation at Tyr753 by SRC [PhosphoSite]; PTK2 [PhosphoSite]
22. Phosphorylation at Tyr758 by SRC [PhosphoSite]; PTK2 [PhosphoSite]
23. Phosphorylation at Thr783 by PRKCD [HPRD, KEA, PhosphoSite, SIGNOR, phosphoELM; PMID 12682249]; PRKCB [HPRD, KEA, PhosphoSite, SIGNOR, phosphoELM; PMID 12682249]
24. Binding partners, no direction known: ANKS1B [DOMINO, SPIKE; PMID 12606711]; CAV1 [Adhesome, Wang; PMID 10592173]; EED [HPRD, InnateDB, Lit-BM-17; PMID 9765275]; FLNA [Adhesome, DIP, HINT, HPRD, IntAct, Lit-BM-17, SPIKE, Wang; PMID 11781567, 15225631, 17690686, 21926999, 16455489]; GULP1 [DOMINO, InnateDB, SPIKE; PMID 12606711]; ITGA4 [Adhesome, HINT, HPRD, IntAct, Lit-BM-17, SPIKE, Wang; PMID 12682249, 1542691, 22232704, 9040004, 14681217, 17145710]; ITGA9 [Adhesome, InnateDB, Wang; PMID 21060781]; ITGAE [Adhesome, HINT, HPRD; PMID 10837471, 8119947, 8940076, 38781659]; ITGB7 [HINT, HPRD; PMID 14681217, 16455489]; RABGAP1 [DOMINO, InnateDB, SPIKE; PMID 12606711]; RACK1 [Adhesome, HPRD, Wang; PMID 9765275]; SHC1 [Adhesome, Wang; PMID 12606711]; TNS2 [DOMINO, HPRD, InnateDB, LMPID, SPIKE; PMID 12606711]

Intercellular roles and location: adhesion, cell adhesion, cell surface, extracellular, intracellular, matrix adhesion, plasma membrane, plasma membrane transmembrane, receptor, transmembrane, transmembrane predicted